Curated chemical-gene interactions, Comparative Toxicogenomics Database
Organism: Mus musculus

The compound results in increased activity of protein:
- Nfe2l2 (PMID 30203046)

Compound: Astatine-211 (MeSH C000615146)
